One subsystem of Curated model of A. baumannii ATCC 19606 (BioModels MODEL2406250008), a genome-scale metabolic model of Acinetobacter baumannii ATCC 19606 = CIP 70.34 = JCM 6841: 1 reaction and 1 gene.

1. ATP:pyruvate,water phosphotransferase, EC 2.7.9.2
   ATP + Pyruvate + H2O -> AMP + Phosphoenolpyruvate + Orthophosphate  (cytoplasm)
   Genes: PROKKA_02477

Subsystem: Pyruvate metabolism; rn00680 Methane metabolism; rn00720 Carbon fixation pathways in prokaryotes; rn01100 Metabolic pathways; rn01120 Microbial metabolism in diverse environments; rn01200 Carbon metabolism